Relations of Homo sapiens KPTN in Comparative Toxicogenomics Database, through Pathway Commons
Pathway Commons computed the links between genes from records about chemicals. Many just mean that two genes share a chemical or a treatment in the cited papers.

KPTN has its expression controlled by PPARA [PMID 19710929].
KPTN is affected by Arsenic [PMID 25304211]; CGP 52608 [PMID 28238834]; aflatoxin B1 [PMID 27153756]; all-trans-retinoic acid [PMID 33167477]; glycidyl methacrylate [PMID 36641056]; methylmercury chloride [PMID 23458150, 28001369]; pirinixic acid [PMID 19710929]; sunitinib [PMID 31533062]; valproic acid [PMID 28001369, 29154799].
KPTN is in a complex with RORA.